# OSM
Organism: Homo sapiens
Identifier: P13725
Protein name: Oncostatin-M

Regulation collected from pathway and interaction resources:
- STAT3 (Signal transducer and activator of transcription 3) induces transcription of OSM [ExTRI, RegNetwork, TRED, TRRUST, DoRothEA confidence A; PMID 10391682, 16909117, 19404962, 8559663, 8918689]
- STAT5A (Signal transducer and activator of transcription 5A) induces transcription of OSM [CytReg, ExTRI, RegNetwork, TFactS, TRED, TRRD, DoRothEA confidence A; PMID 10428780, 10556323, 21457934, 8605875]
- EGR1 (Early growth response protein 1) induces transcription of OSM [CytReg, ExTRI; PMID 15144614, 19032775]
- STAT5B (Signal transducer and activator of transcription 5B) induces transcription of OSM [CytReg, DoRothEA-A, PAZAR, RegNetwork, TFactS, TRED, TRRD, DoRothEA confidence A; PMID 10556323, 8605875]
- FOSB+JUN complex induces transcription of OSM [ExTRI, NTNU.Curated; PMID 18187666]
- FOSB+JUNB complex induces transcription of OSM [ExTRI, NTNU.Curated; PMID 18187666]
- FOSB+JUND complex induces transcription of OSM [ExTRI, NTNU.Curated; PMID 18187666]
- FOSL1+JUN complex induces transcription of OSM [ExTRI, NTNU.Curated; PMID 18187666]
- FOSL1+JUNB complex induces transcription of OSM [ExTRI, NTNU.Curated; PMID 18187666]
- FOSL1+JUND complex induces transcription of OSM [ExTRI, NTNU.Curated; PMID 18187666]
- FOSL2+JUN complex induces transcription of OSM [ExTRI, NTNU.Curated; PMID 18187666]
- FOSL2+JUNB complex induces transcription of OSM [ExTRI, NTNU.Curated; PMID 18187666]
- FOSL2+JUND complex induces transcription of OSM [ExTRI, NTNU.Curated; PMID 18187666]
- FOS+JUN complex induces transcription of OSM [ExTRI, NTNU.Curated; PMID 18187666]
- FOS+JUNB complex induces transcription of OSM [ExTRI, NTNU.Curated; PMID 18187666]
- FOS+JUND complex induces transcription of OSM [ExTRI, NTNU.Curated; PMID 18187666]
- JUN complex induces transcription of OSM [ExTRI, NTNU.Curated; PMID 18187666]
- JUN (Transcription factor Jun) induces transcription of OSM [NTNU.Curated; PMID 18187666]
- JUNB complex induces transcription of OSM [ExTRI, NTNU.Curated; PMID 18187666]
- JUNB+JUND complex induces transcription of OSM [ExTRI, NTNU.Curated; PMID 18187666]
- JUND complex induces transcription of OSM [ExTRI, NTNU.Curated; PMID 18187666]
- JUN+JUNB complex induces transcription of OSM [ExTRI, NTNU.Curated; PMID 18187666]
- JUN+JUND complex induces transcription of OSM [ExTRI, NTNU.Curated; PMID 18187666]
- RELA (Transcription factor p65) induces transcription of OSM [CytReg; PMID 25187949]
- Binding partners, no direction known: COL4A6 [HPRD, SPIKE; PMID 11711546, 16189514]

Intercellular roles and location: extracellular, intracellular, ligand, secreted
NetPath pathways: Oncostatin-M (OSM)
SignaLink pathways: JAK/STAT